Text mining of the figure suggests these Homo sapiens genes: BHMT, HLA-DRB1, MTR, CBS, CS

Caption: A: Dietary folic acid (Vitamin B9) enters the folate cycle after its conversion first to dihydrofolate (DHF) and then to tetrahydrofolate (THF). The 5,10-methyltetrahydrofolate reductase, MTHFR is a key enzyme that converts 5,10-methylene-THF to 5-methyl-THF. B: Cobalamin (a cofactor form of vitamin B12), together with folate (B9) is required for the conversion of Hcy to methionine by methionine synthase (MS), and is responsible for the regeneration of methionine from homocysteine (Hcy). B12 is essential for the transmethylation cycle. C: Dietary methionine is converted to Hcy through S-adenosyl methionine (SAM) and S-adenosyl homocysteine (SAH) and then back to methionine. Hcy also bifurcates to the transsulfuration pathway where it is converted to cysteine in presence of rate-limiting enzymes cystathionine-β synthase (CBS) and cystathionine-γ lyase (CSE). Cysteine generated through transsulfuration pathway is further converted to glutathione. Methionine and Hcy are written in bold while pathways are underlined.
Paper: Hydrogen sulfide intervention in cystathionine-β-synthase mutant mouse helps restore ocular homeostasis. Akash K. George, et al. Int J Ophthalmol. 2019;12(5):754-764. PMC6520274, Figure 1
Pathway figure: Hydrogen sulfide intervention in cystathionine-Beta-synthase mutant mouse helps restore ocular homeostasis
